# creatine kinase
EC 2.7.3.2
Class: Transferases > Transferring phosphorus-containing groups > Phosphotransferases with a nitrogenous group as acceptor
Systematic name: ATP:creatine N-phosphotransferase
Also called: ATP:creatine phosphotransferase; CK; MM-CK; MB-CK; BB-CK; creatine phosphokinase; creatine phosphotransferase; phosphocreatine kinase; adenosine triphosphate-creatine transphosphorylase; Mi-CK; CK-BB; CK-MM; CK-MB; CKMiMi; MiMi-CK

[Reaction]
ATP + creatine = ADP + phosphocreatine

[Reactions in KEGG]
ATP + Creatine <=> ADP + Phosphocreatine (R01881)

[Substrates]
ATP; creatine

[Products]
ADP; phosphocreatine

[Pathways]
Arginine and proline metabolism (map00330)
Metabolic pathways (map01100)

[Comment]
N-Ethylglycocyamine can also act as acceptor.

[Orthologs]
creatine kinase (K00933): human CKB, CKM, CKMT1B, CKMT2, CKMT1A
creatine kinase M-type (CKM, K27382): human CKM

[History]
EC 2.7.3.2 created 1961

[References]
ENNOR AH et al. Specificity of creatine phosphokinase. Nature 175:120 (1955) PMID:13235819
Keutel HJ et al. Studies on adenosine triphosphate transphosphorylases. VII. Isolation of the crystalline adenosine triphosphate--creatine transphosphorylase from calf brain. Biochemistry 7:4283-90 (1968) PMID:5750168
KUBY SA et al. Adenosinetriphosphate-creatine transphosphorylase. I. Isolation of the crystalline enzyme from rabbit muscle. J Biol Chem 209:191-201 (1954) PMID:13192073
Kuby SA and Noltmann EA. ATP-creatine transphosphorylase. In: Boyer PD, Lardy H, Myrback K (eds). The Enzymes. 2nd ed. Vol. 6. New York: Academic Press; 1962. p. 515-603.
